# glycosyltransferase EpsD
KEGG ortholog K19422
Symbol: epsD
EC: 2.4.-.-

[Functional classification]
  KEGG Orthology (KO) > Not Included in Pathway or Brite > Unclassified: metabolism > Enzymes with EC numbers

[Genes in model organisms]
  Bacillus subtilis subsp. subtilis 168: epsD

[Cross-references]
  COG: COG0438
  CAZy: GT4
